levopiramadiene-diol (cpd25389) in ModelSEED biochemistry

formula C20H32O2, charge 0, mass 304.0; SMILES CC(C)C1=CC[C@H]2C(=C1)CCC1[C@](C)(C(O)O)CCC[C@@]12C; InChIKey MXMMKTLARUKBFV-RMGPQRKISA-N

MetaCyc CPD-8706

Formed in:
- NADPH + O2 + H+ + levopimaradienol => H2O + NADP + levopiramadiene-diol (rxn24974, EC 1.14.13.-)
- NADPH + 7 H+ + Crocetin dialdehyde => NADP + levopiramadiene-diol (rxn36214, EC 1.1.1.71)
- NADH + 7 H+ + Crocetin dialdehyde => NAD + levopiramadiene-diol (rxn36215, EC 1.1.1.71)
- O2 + Reduced flavin + levopimaradienol <=> H2O + H+ + Flavin + levopiramadiene-diol (rxn47826)
Consumed in:
- levopiramadiene-diol <=> H2O + levopimaradienal (rxn24973)